Organism: Arabidopsis thaliana
Source: PlantRegMap

Targets (309):
- AT1G01225, NC domain-containing protein-like protein: ChIP-seq (seedling)
- AN (AT1G01510), NAD(P)-binding Rossmann-fold superfamily protein: ChIP-seq (seedling)
- AT1G01760, denosine deaminases acting on tRNA: ChIP-seq (seedling)
- AT1G02260, Divalent ion symporter: ChIP-seq (seedling)
- ERF10 (AT1G03800), ERF domain protein 10: ChIP-seq (seedling)
- AT1G03940, HXXXD-type acyl-transferase family protein: ChIP-seq (seedling)
- RPS15 (AT1G04270), cytosolic ribosomal protein S15: ChIP-seq (seedling)
- AT1G04770, Tetratricopeptide repeat (TPR)-like superfamily protein: ChIP-seq (seedling)
- AT1G05090, dentin sialophosphoprotein-like protein: ChIP-seq (seedling)
- URH2 (AT1G05620), uridine-ribohydrolase 2: ChIP-seq (seedling)
- ORA59 (AT1G06160), octadecanoid-responsive AP2/ERF 59: ChIP-seq (seedling)
- AT1G06475, uncharacterized protein: ChIP-seq (seedling)
- VPS41 (AT1G08190), vacuolar protein sorting 41: ChIP-seq (seedling)
- AT1G09390, GDSL-like Lipase/Acylhydrolase superfamily protein: ChIP-seq (seedling)
- AT1G09421, ncRNA: ChIP-seq (seedling)
- AT1G09730, Cysteine proteinases superfamily protein: ChIP-seq (seedling)
- U2A' (AT1G09760), U2 small nuclear ribonucleoprotein A: ChIP-seq (seedling)
- ATP-PRT2 (AT1G09795), ATP phosphoribosyl transferase 2: ChIP-seq (seedling)
- AT1G10990, uncharacterized protein: ChIP-seq (seedling)
- AT1G11630, Tetratricopeptide repeat (TPR)-like superfamily protein: ChIP-seq (seedling)
- RBP45B (AT1G11650), RNA-binding (RRM/RBD/RNP motifs) family protein: ChIP-seq (seedling)
- AT1G11900, Tetratricopeptide repeat (TPR)-like superfamily protein: ChIP-seq (seedling)
- RPF1 (AT1G12700), RNA processing FACTOR: ChIP-seq (seedling)
- AT1G15165, RING/FYVE/PHD zinc finger superfamily protein: ChIP-seq (seedling)
- SHN1 (AT1G15360), Integrase-type DNA-binding superfamily protein: ChIP-seq (seedling)
- AT1G15385, cotton fiber protein: ChIP-seq (seedling)
- WAKL1 (AT1G16120), wall associated kinase-like 1: ChIP-seq (seedling)
- WAKL2 (AT1G16130), wall associated kinase-like 2: ChIP-seq (seedling)
- AT1G17680, tetratricopeptide repeat (TPR)-containing protein: ChIP-seq (seedling)
- AT1G18290, DUF4228 domain protein: ChIP-seq (seedling)
- AT1G19530, DNA polymerase epsilon catalytic subunit A: ChIP-seq (seedling)
- AT1G19930, Galactose oxidase/kelch repeat superfamily protein: ChIP-seq (seedling)
- DRT112 (AT1G20340), Cupredoxin superfamily protein: ChIP-seq (seedling)
- TIM17-1 (AT1G20350), translocase inner membrane subunit 17-1: ChIP-seq (seedling)
- AT1G21680, DPP6 N-terminal domain-like protein: ChIP-seq (seedling)
- AT1G21770, Acyl-CoA N-acyltransferases (NAT) superfamily protein: ChIP-seq (seedling)
- AT1G22660, Polynucleotide adenylyltransferase family protein: ChIP-seq (seedling)
- ASB1 (AT1G25220), anthranilate synthase beta subunit 1: ChIP-seq (seedling)
- AT1G25375, Metallo-hydrolase/oxidoreductase superfamily protein: ChIP-seq (seedling)
- SOG1 (AT1G25580), NAC (No Apical Meristem) domain transcriptional regulator superfamily protein: ChIP-seq (seedling)
- AT1G27330, Ribosome associated membrane protein RAMP4: ChIP-seq (seedling)
- AT1G27480, alpha/beta-Hydrolases superfamily protein: ChIP-seq (seedling)
- AT1G30630, Coatomer epsilon subunit: ChIP-seq (seedling)
- AT1G30640, Protein kinase family protein: ChIP-seq (seedling)
- AT1G30700, FAD-binding Berberine family protein: ChIP-seq (seedling)
- PUT1 (AT1G31820), Amino acid permease family protein: ChIP-seq (seedling)
- PRS2 (AT1G32380), phosphoribosyl pyrophosphate (PRPP) synthase 2: ChIP-seq (seedling)
- SBT3.5 (AT1G32940), Subtilase family protein: ChIP-seq (seedling)
- SBT3.3 (AT1G32960), Subtilase family protein: ChIP-seq (seedling)
- AT1G33500, tropomyosin: ChIP-seq (seedling)
- AT1G35220, FAM91 carboxy-terminus protein: ChIP-seq (seedling)
- 5PTASE11 (AT1G47510), inositol polyphosphate 5-phosphatase 11: ChIP-seq (seedling)
- RACK1B_AT (AT1G48630), receptor for activated C kinase 1B: ChIP-seq (seedling)
- PEX3 (AT1G48635), peroxin 3: ChIP-seq (seedling)
- AT1G49310, uncharacterized protein: ChIP-seq (seedling)
- AT1G49580, Calcium-dependent protein kinase (CDPK) family protein: ChIP-seq (seedling)
- CCX4 (AT1G54115), cation calcium exchanger 4: ChIP-seq (seedling)
- AT1G54680, translation initiation factor 3 subunit I: ChIP-seq (seedling)
- EDA11 (AT1G55420), Cysteine/Histidine-rich C1 domain family protein: ChIP-seq (seedling)
- AT1G55450, S-adenosyl-L-methionine-dependent methyltransferases superfamily protein: ChIP-seq (seedling)
- AT1G56140, Leucine-rich repeat transmembrane protein kinase: ChIP-seq (seedling)
- HEMA1 (AT1G58290), Glutamyl-tRNA reductase family protein: ChIP-seq (seedling)
- AT1G61370, S-locus lectin protein kinase family protein: ChIP-seq (seedling)
- AT1G61700, RNA polymerases N / 8 kDa subunit: ChIP-seq (seedling)
- AT1G63290, Aldolase-type TIM barrel family protein: ChIP-seq (seedling)
- AT1G63855, Putative methyltransferase family protein: ChIP-seq (seedling)
- CYP89A2 (AT1G64900), cytochrome P450, family 89, subfamily A, polypeptide 2: ChIP-seq (seedling)
- SAG24 (AT1G66580), senescence associated gene 24: ChIP-seq (seedling)
- AT1G67170, sarcolemmal membrane-associated protein: ChIP-seq (seedling)
- AT1G67238, ncRNA: ChIP-seq (seedling)
- AT1G67310, Calmodulin-binding transcription activator protein with CG-1 and Ankyrin domain: ChIP-seq (seedling)
- AT1G69480, EXS (ERD1/XPR1/SYG1) family protein: ChIP-seq (seedling)
- AT1G69520, S-adenosyl-L-methionine-dependent methyltransferases superfamily protein: ChIP-seq (seedling)
- ENT1 (AT1G70330), equilibrative nucleotide transporter 1: ChIP-seq (seedling)
- AT1G70600, Ribosomal protein L18e/L15 superfamily protein: ChIP-seq (seedling)
- AT1G71140, MATE efflux family protein: ChIP-seq (seedling)
- AT1G72060, serine-type endopeptidase inhibitor: ChIP-seq (seedling)
- AT1G72690, neurofilament heavy protein: ChIP-seq (seedling)
- BGAL17 (AT1G72990), beta-galactosidase 17: ChIP-seq (seedling)
- AT1G73050, Glucose-methanol-choline (GMC) oxidoreductase family protein: ChIP-seq (seedling)
- LPA3 (AT1G73060), Low PSII Accumulation 3: ChIP-seq (seedling)
- AT1G73750, alpha/beta hydrolase family protein: ChIP-seq (seedling)
- AT1G73810, Core-2/I-branching beta-1,6-N-acetylglucosaminyltransferase family protein: ChIP-seq (seedling)
- EMB1793 (AT1G76060), LYR family of Fe/S cluster biogenesis protein: ChIP-seq (seedling)
- AT1G76220, hypothetical protein (DUF241): ChIP-seq (seedling)
- COG0212 (AT1G76730), NagB/RpiA/CoA transferase-like superfamily protein: ChIP-seq (seedling)
- AT1G76740, uncharacterized protein: ChIP-seq (seedling)
- ADH1 (AT1G77120), alcohol dehydrogenase 1: ChIP-seq (seedling)
- AT1G77670, Pyridoxal phosphate (PLP)-dependent transferases superfamily protein: ChIP-seq (seedling)
- ALDH5F1 (AT1G79440), aldehyde dehydrogenase 5F1: ChIP-seq (seedling)
- AT1G79660, ephrin-A3 protein: ChIP-seq (seedling)
- NADP-ME4 (AT1G79750), NADP-malic enzyme 4: ChIP-seq (seedling)
- PP2-B11 (AT1G80110), phloem protein 2-B11: ChIP-seq (seedling)
- AT1G80290, Nucleotide-diphospho-sugar transferases superfamily protein: ChIP-seq (seedling)
- PQL3 (AT2G01918), PsbQ-like 3: ChIP-seq (seedling)
- PP2-B1 (AT2G02230), phloem protein 2-B1: ChIP-seq (seedling)
- AT2G02680, Cysteine/Histidine-rich C1 domain family protein: ChIP-seq (seedling)
- LACS8 (AT2G04350), AMP-dependent synthetase and ligase family protein: ChIP-seq (seedling)
- AT2G14520, CBS domain protein (DUF21): ChIP-seq (seedling)
- UGT73B4 (AT2G15490), UDP-glycosyltransferase 73B4: ChIP-seq (seedling)
- AT2G16460, coiled-coil 90B-like protein (DUF1640): ChIP-seq (seedling)
- AT2G17600, Cysteine/Histidine-rich C1 domain family protein: ChIP-seq (seedling)
- AT2G20920, chaperone (DUF3353): ChIP-seq (seedling)
- AT2G22942, growth factor: ChIP-seq (seedling)
- AGP17 (AT2G23130), arabinogalactan protein 17: ChIP-seq (seedling)
- AT2G23348, uncharacterized protein: ChIP-seq (seedling)
- AT2G24693, Protein of unknown function (PD694200): ChIP-seq (seedling)
- AT2G27660, Cysteine/Histidine-rich C1 domain family protein: ChIP-seq (seedling)
- C4H (AT2G30490), cinnamate-4-hydroxylase: ChIP-seq (seedling)
- AT2G30945, ncRNA: ChIP-seq (seedling)
- ORP1A (AT2G31020), OSBP(oxysterol binding protein)-related protein 1A: ChIP-seq (seedling)
- AT2G31580, tRNAHis guanylyltransferase: ChIP-seq (seedling)
- PTAC18 (AT2G32180), plastid transcriptionally active 18: ChIP-seq (seedling)
- FES1 (AT2G33835), Zinc finger C-x8-C-x5-C-x3-H type family protein: ChIP-seq (seedling)
- NIP2;1 (AT2G34390), NOD26-like intrinsic protein 2;1: ChIP-seq (seedling)
- AT2G34400, Pentatricopeptide repeat (PPR-like) superfamily protein: ChIP-seq (seedling)
- AT2G34610, cotton fiber protein: ChIP-seq (seedling)
- AT2G34930, disease resistance family protein / LRR family protein: ChIP-seq (seedling)
- TO1 (AT2G35010), thioredoxin O1: ChIP-seq (seedling)
- AT2G36770, UDP-Glycosyltransferase superfamily protein: ChIP-seq (seedling)
- AT2G37585, Core-2/I-branching beta-1,6-N-acetylglucosaminyltransferase family protein: ChIP-seq (seedling)
- ANNAT4 (AT2G38750), annexin 4: ChIP-seq (seedling)
- AT2G38840, Guanylate-binding family protein: ChIP-seq (seedling)
- ABCG1 (AT2G39350), ABC-2 type transporter family protein: ChIP-seq (seedling)
- AT2G40113, Pollen Ole e 1 allergen and extensin family protein: ChIP-seq (seedling)
- AT2G40980, Protein kinase superfamily protein: ChIP-seq (seedling)
- AT2G41231, uncharacterized protein: ChIP-seq (seedling)
- AT2G41870, Remorin family protein: ChIP-seq (seedling)
- AT2G43240, Nucleotide-sugar transporter family protein: ChIP-seq (seedling)
- AT2G44065, Ribosomal protein L2 family: ChIP-seq (seedling)
- AT2G46495, RING/U-box superfamily protein: ChIP-seq (seedling)
- DUF6 (AT2G47230), agenet domain protein (DOMAIN OF UNKNOWN FUNCTION 724 6): ChIP-seq (seedling)
- RKF3 (AT2G48010), receptor-like kinase in in flowers 3: ChIP-seq (seedling)
- AT3G01710, TPX2 (targeting protein for Xklp2) protein family: ChIP-seq (seedling)
- VTC4 (AT3G02870), Inositol monophosphatase family protein: ChIP-seq (seedling)
- AT3G03130, lisH domain-like protein: ChIP-seq (seedling)
- AT3G05350, Metallopeptidase M24 family protein: ChIP-seq (seedling)
- INVH (AT3G05820), invertase H: ChIP-seq (seedling)
- AT3G07200, RING/U-box superfamily protein: ChIP-seq (seedling)
- AT3G07565, histone H2A deubiquitinase (DUF3755): ChIP-seq (seedling)
- ADA2A (AT3G07740), ADA2 2A: ChIP-seq (seedling)
- AT3G08870, Concanavalin A-like lectin protein kinase family protein: ChIP-seq (seedling)
- AT3G08880, plectin-like protein: ChIP-seq (seedling)
- AT3G09860, actin T1-like protein: ChIP-seq (seedling)
- AT3G10040, sequence-specific DNA binding transcription factor: ChIP-seq (seedling)
- MEE67 (AT3G10110), Mitochondrial import inner membrane translocase subunit Tim17/Tim22/Tim23 family protein: ChIP-seq (seedling)
- RLP35 (AT3G11080), receptor like protein 35: ChIP-seq (seedling)
- ACT11 (AT3G12110), actin-11: ChIP-seq (seedling)
- ATSPO11-1 (AT3G13170), Spo11/DNA topoisomerase VI, subunit A protein: ChIP-seq (seedling)
- AT3G14100, RNA-binding (RRM/RBD/RNP motifs) family protein: ChIP-seq (seedling)
- GLIP4 (AT3G14225), GDSL-motif lipase 4: ChIP-seq (seedling)
- CYP72A8 (AT3G14620), cytochrome P450, family 72, subfamily A, polypeptide 8: ChIP-seq (seedling)
- AT3G15358, uncharacterized protein: ChIP-seq (seedling)
- RALF23 (AT3G16570), rapid alkalinization factor 23: ChIP-seq (seedling)
- ENA (AT3G17668), DnaJ/Hsp40 cysteine-rich domain superfamily protein: ChIP-seq (seedling)
- GAD5 (AT3G17760), glutamate decarboxylase 5: ChIP-seq (seedling)
- ALMT9 (AT3G18440), aluminum-activated malate transporter 9: ChIP-seq (seedling)
- AT3G18640, Zinc finger C-x8-C-x5-C-x3-H type family protein: ChIP-seq (seedling)
- PREP1 (AT3G19170), presequence protease 1: ChIP-seq (seedling)
- BBX32 (AT3G21150), B-box 32: ChIP-seq (seedling)
- AT3G21710, uncharacterized protein: ChIP-seq (seedling)
- AT3G23690, basic helix-loop-helix (bHLH) DNA-binding superfamily protein: ChIP-seq (seedling)
- AT3G25940, TFIIB zinc-binding protein: ChIP-seq (seedling)
- CLC-B (AT3G27170), chloride channel B: ChIP-seq (seedling)
- UKL5 (AT3G27440), uridine kinase-like 5: ChIP-seq (seedling)
- AT3G44091: ChIP-seq (seedling)
- CAF1a (AT3G44260), Polynucleotidyl transferase, ribonuclease H-like superfamily protein: ChIP-seq (seedling)
- AT3G46280, kinase-like protein: ChIP-seq (seedling)
- UGT76E11 (AT3G46670), UDP-glucosyl transferase 76E11: ChIP-seq (seedling)
- AT3G46700, UDP-Glycosyltransferase superfamily protein: ChIP-seq (seedling)
- AT3G47250, transmembrane protein, putative (DUF247): ChIP-seq (seedling)
- AT3G47540, Chitinase family protein: ChIP-seq (seedling)
- AT3G49950, GRAS family transcription factor: ChIP-seq (seedling)
- BZIP24 (AT3G51960), basic leucine zipper 24: ChIP-seq (seedling)
- SEX4 (AT3G52180), dual specificity protein phosphatase (DsPTP1) family protein: ChIP-seq (seedling)
- UGT73C7 (AT3G53160), UDP-glucosyl transferase 73C7: ChIP-seq (seedling)
- ABCG18 (AT3G55110), ABC-2 type transporter family protein: ChIP-seq (seedling)
- OVA1 (AT3G55400), methionyl-tRNA synthetase / methionine-tRNA ligase / MetRS (cpMetRS): ChIP-seq (seedling)
- AT3G57350, Nucleoporin interacting component (Nup93/Nic96-like) family protein: ChIP-seq (seedling)
- BZIP61 (AT3G58120), Basic-leucine zipper (bZIP) transcription factor family protein: ChIP-seq (seedling)
- AT3G58940, F-box/RNI-like superfamily protein: ChIP-seq (seedling)
- AT3G60670, PLATZ transcription factor family protein: ChIP-seq (seedling)
- AT3G60805, tRNA-Lys: ChIP-seq (seedling)
- AT3G62630, stress response NST1-like protein (DUF1645): ChIP-seq (seedling)
- ABCC14 (AT3G62700), multidrug resistance-associated protein 10: ChIP-seq (seedling)
- AT3G63003, tRNA-Ala: ChIP-seq (seedling)
- RGXT2 (AT4G01750), rhamnogalacturonan xylosyltransferase 2: ChIP-seq (seedling)
- AT4G01920, Cysteine/Histidine-rich C1 domain family protein: ChIP-seq (seedling)
- AT4G02465, uncharacterized protein: ChIP-seq (seedling)
- CRK36 (AT4G04490), cysteine-rich RLK (RECEPTOR-like protein kinase) 36: ChIP-seq (seedling)
- AT4G04790, Tetratricopeptide repeat (TPR)-like superfamily protein: ChIP-seq (seedling)
- ALN (AT4G04955), allantoinase: ChIP-seq (seedling)
- RAP2.9 (AT4G06746), uncharacterized protein: ChIP-seq (seedling)
- FBH2 (AT4G09180), basic helix-loop-helix (bHLH) DNA-binding superfamily protein: ChIP-seq (seedling)
- AT4G09520, Cofactor-independent phosphoglycerate mutase: ChIP-seq (seedling)
- AT4G09750, NAD(P)-binding Rossmann-fold superfamily protein: ChIP-seq (seedling)
- AT4G10910, uncharacterized protein: ChIP-seq (seedling)
- AT4G11170, Disease resistance protein (TIR-NBS-LRR class) family: ChIP-seq (seedling)
- NUDX14 (AT4G11980), nudix hydrolase homolog 14: ChIP-seq (seedling)
- AT4G11990, Cell cycle regulated microtubule associated protein: ChIP-seq (seedling)
- AT4G13130, Cysteine/Histidine-rich C1 domain family protein: ChIP-seq (seedling)
- RLP50 (AT4G13920), receptor like protein 50: ChIP-seq (seedling)
- ABCG30 (AT4G15230), pleiotropic drug resistance 2: ChIP-seq (seedling)
- PHYD (AT4G16250), phytochrome D: ChIP-seq (seedling)
- AT4G18520, Pentatricopeptide repeat (PPR) superfamily protein: ChIP-seq (seedling)
- RLP51 (AT4G18760), receptor like protein 51: ChIP-seq (seedling)
- OFP5 (AT4G18830), ovate family protein 5: ChIP-seq (seedling)
- CYP707A1 (AT4G19230), cytochrome P450, family 707, subfamily A, polypeptide 1: ChIP-seq (seedling)
- AT4G20720, dentin sialophosphoprotein-like protein: ChIP-seq (seedling)
- AT4G20860, FAD-binding Berberine family protein: ChIP-seq (seedling)
- CYP706A1 (AT4G22690), cytochrome P450, family 706, subfamily A, polypeptide 1: ChIP-seq (seedling)
- EMB1290 (AT4G23250), cysteine-rich receptor-like protein kinase 17: ChIP-seq (seedling)
- AT4G23460, Adaptin family protein: ChIP-seq (seedling)
- AT4G23635, tRNA-Leu: ChIP-seq (seedling)
- XTH14 (AT4G25820), xyloglucan endotransglucosylase/hydrolase 14: ChIP-seq (seedling)
- BGLU9 (AT4G27820), beta glucosidase 9: ChIP-seq (seedling)
- AT4G27880, Protein with RING/U-box and TRAF-like domain: ChIP-seq (seedling)
- AT4G28550, Ypt/Rab-GAP domain of gyp1p superfamily protein: ChIP-seq (seedling)
- AT4G29570, Cytidine/deoxycytidylate deaminase family protein: ChIP-seq (seedling)
- VIP3 (AT4G29830), Transducin/WD40 repeat-like superfamily protein: ChIP-seq (seedling)
- UMAMIT34 (AT4G30420), nodulin MtN21 /EamA-like transporter family protein: ChIP-seq (seedling)
- AT4G30600, signal recognition particle receptor alpha subunit family protein: ChIP-seq (seedling)
- SHS1 (AT4G32400), Mitochondrial substrate carrier family protein: ChIP-seq (seedling)
- AT4G32680, uncharacterized protein: ChIP-seq (seedling)
- AT4G33355, Bifunctional inhibitor/lipid-transfer protein/seed storage 2S albumin superfamily protein: ChIP-seq (seedling)
- DJ1C (AT4G34020), Class I glutamine amidotransferase-like superfamily protein: ChIP-seq (seedling)
- RRTF1 (AT4G34410), redox responsive transcription factor 1: ChIP-seq (seedling)
- SQS2 (AT4G34650), squalene synthase 2: ChIP-seq (seedling)
- AT4G34840, Phosphorylase superfamily protein: ChIP-seq (seedling)
- NRPB1 (AT4G35800), RNA polymerase II large subunit: ChIP-seq (seedling)
- AT4G35985, Senescence/dehydration-associated protein-like protein: ChIP-seq (seedling)
- AT4G36390, Methylthiotransferase: ChIP-seq (seedling)
- AT4G38545, ncRNA: ChIP-seq (seedling)
- VHA-C3 (AT4G38920), vacuolar-type H[+]-ATPase C3: ChIP-seq (seedling)
- SHL1 (AT4G39100), PHD finger family protein / bromo-adjacent homology (BAH) domain-containing protein: ChIP-seq (seedling)
- AT5G02025, tRNA-Gly: ChIP-seq (seedling)
- AT5G02220, cyclin-dependent kinase inhibitor: ChIP-seq (seedling)
- AT5G03460, uncharacterized protein: ChIP-seq (seedling)
- AT5G04000, uncharacterized protein: ChIP-seq (seedling)
- AT5G04020, calmodulin binding protein: ChIP-seq (seedling)
- AT5G04380, S-adenosyl-L-methionine-dependent methyltransferases superfamily protein: ChIP-seq (seedling)
- AT5G05435, ncRNA: ChIP-seq (seedling)
- AT5G05795, tRNA-Arg: ChIP-seq (seedling)
- AT5G05880, UDP-Glycosyltransferase superfamily protein: ChIP-seq (seedling)
- ST2B (AT5G07000), sulfotransferase 2B: ChIP-seq (seedling)
- ST2A (AT5G07010), sulfotransferase 2A: ChIP-seq (seedling)
- AT5G07600, Oleosin family protein: ChIP-seq (seedling)
- PPa6 (AT5G09650), pyrophosphorylase 6: ChIP-seq (seedling)
- ACT7 (AT5G09810), actin 7: ChIP-seq (seedling)
- HY5 (AT5G11260), Basic-leucine zipper (bZIP) transcription factor family protein: ChIP-seq (seedling)
- NOXY2 (AT5G11630), uncharacterized protein: ChIP-seq (seedling)
- AT5G12420, O-acyltransferase (WSD1-like) family protein: ChIP-seq (seedling)
- DiT1 (AT5G12860), dicarboxylate transporter 1: ChIP-seq (seedling)
- SAG29 (AT5G13170), senescence-associated gene 29: ChIP-seq (seedling)
- AT5G15022, ncRNA: ChIP-seq (seedling)
- AT5G15190, uncharacterized protein: ChIP-seq (seedling)
- AT5G16420, Pentatricopeptide repeat (PPR-like) superfamily protein: ChIP-seq (seedling)
- AT5G16860, Tetratricopeptide repeat (TPR)-like superfamily protein: ChIP-seq (seedling)
- AT5G17070, serine/threonine-protein phosphatase 4 regulatory subunit-like protein: ChIP-seq (seedling)
- AT5G19870, transmembrane epididymal protein (DUF716): ChIP-seq (seedling)
- AT5G22270, uncharacterized protein: ChIP-seq (seedling)
- AT5G22608, uncharacterized protein: ChIP-seq (seedling)
- AT5G23280, TCP family transcription factor: ChIP-seq (seedling)
- VSP1 (AT5G24780), vegetative storage protein 1: ChIP-seq (seedling)
- IAA28 (AT5G25890), indole-3-acetic acid inducible 28: ChIP-seq (seedling)
- AT5G27650, Tudor/PWWP/MBT superfamily protein: ChIP-seq (seedling)
- AT5G36925, uncharacterized protein: ChIP-seq (seedling)
- AT5G38030, MATE efflux family protein: ChIP-seq (seedling)
- HB23 (AT5G39760), homeobox protein 23: ChIP-seq (seedling)
- ZF3 (AT5G43170), zinc-finger protein 3: ChIP-seq (seedling)
- ERF5 (AT5G47230), ethylene responsive element binding factor 5: ChIP-seq (seedling)
- TIP2;3 (AT5G47450), tonoplast intrinsic protein 2;3: ChIP-seq (seedling)
- AT5G47635, Pollen Ole e 1 allergen and extensin family protein: ChIP-seq (seedling)
- AT5G49525, uncharacterized protein: ChIP-seq (seedling)
- PNG1 (AT5G49570), peptide-N-glycanase 1: ChIP-seq (seedling)
- CP31B (AT5G50250), chloroplast RNA-binding protein 31B: ChIP-seq (seedling)
- MAB1 (AT5G50850), Transketolase family protein: ChIP-seq (seedling)
- AT5G51780, basic helix-loop-helix (bHLH) DNA-binding superfamily protein: ChIP-seq (seedling)
- ATIM (AT5G52910), timeless family protein: ChIP-seq (seedling)
- PKP-BETA1 (AT5G52920), plastidic pyruvate kinase beta subunit 1: ChIP-seq (seedling)
- CRF3 (AT5G53290), cytokinin response factor 3: ChIP-seq (seedling)
- CB5-E (AT5G53560), cytochrome B5 isoform E: ChIP-seq (seedling)
- AT5G53830, VQ motif-containing protein: ChIP-seq (seedling)
- AT5G56800, Protein with RNI-like/FBD-like domain: ChIP-seq (seedling)
- LUT2 (AT5G57030), Lycopene beta/epsilon cyclase protein: ChIP-seq (seedling)
- VDAC4 (AT5G57490), voltage dependent anion channel 4: ChIP-seq (seedling)
- AT5G57815, Cytochrome c oxidase, subunit Vib family protein: ChIP-seq (seedling)
- ADCL (AT5G57850), D-aminoacid aminotransferase-like PLP-dependent enzymes superfamily protein: ChIP-seq (seedling)
- cPT4 (AT5G58770), Undecaprenyl pyrophosphate synthetase family protein: ChIP-seq (seedling)
- AT5G58840, Subtilase family protein: ChIP-seq (seedling)
- AT5G59530, 2-oxoglutarate (2OG) and Fe(II)-dependent oxygenase superfamily protein: ChIP-seq (seedling)
- UGT76E1 (AT5G59580), UDP-glucosyl transferase 76E1: ChIP-seq (seedling)
- AT5G59900, Pentatricopeptide repeat (PPR) superfamily protein: ChIP-seq (seedling)
- HTB4 (AT5G59910), Histone superfamily protein: ChIP-seq (seedling)
- LecRK-I.9 (AT5G60300), Concanavalin A-like lectin protein kinase family protein: ChIP-seq (seedling)
- PIF7 (AT5G61270), phytochrome-interacting factor7: ChIP-seq (seedling)
- ERF104 (AT5G61600), ethylene response factor 104: ChIP-seq (seedling)
- AT5G61920, FLX-like protein: ChIP-seq (seedling)
- AT5G62560, RING/U-box superfamily protein with ARM repeat domain-containing protein: ChIP-seq (seedling)
- XYP1 (AT5G64080), Bifunctional inhibitor/lipid-transfer protein/seed storage 2S albumin superfamily protein: ChIP-seq (seedling)
- AT5G65040, senescence-associated family protein (DUF581): ChIP-seq (seedling)
- AT5G65910, BSD domain-containing protein: ChIP-seq (seedling)
- AT5G66070, RING/U-box superfamily protein: ChIP-seq (seedling)
- DIM1B (AT5G66360), Ribosomal RNA adenine dimethylase family protein: ChIP-seq (seedling)
- AT5G66900, Disease resistance protein (CC-NBS-LRR class) family: ChIP-seq (seedling)
- ALC (AT5G67110), basic helix-loop-helix (bHLH) DNA-binding superfamily protein: ChIP-seq (seedling)
- AT5G67140, F-box/RNI-like superfamily protein: ChIP-seq (seedling)
- AT5G67220, FMN-linked oxidoreductases superfamily protein: ChIP-seq (seedling)
- IRX14-L (AT5G67230), Nucleotide-diphospho-sugar transferases superfamily protein: ChIP-seq (seedling)

Regulon: NAC102 regulon
Regulator gene: AT5G63790, NAC domain containing protein 102
